Organism: Homo sapiens

Complexes listed under this subunit:
1. Thrombospondin 1 complex: [this subunit] x2 [ComplexPortal, PDB; PMID 14755292, 15094115; PDB:2es3, PDB:5foe, PDB:2ouh]

Subunit: THBS1